benzyloxycarbonyl-isoleucyl-glutamyl-threonyl-aspartic acid fluoromethyl ketone
Canis lupus familiaris, Comparative Toxicogenomics Database, MeSH C403753

Interactions in context:
- benzyloxycarbonyl-isoleucyl-glutamyl-threonyl-aspartic acid fluoromethyl ketone inhibits the reaction [4-phenylenediamine results in increased activity of CASP8 protein] (PMID 20156547)
